CD200Fc reduces LPS-induced IL-1B activation in human cervical cancer cells by modulating TLR4-NFKB and NLRP3 inflammasome pathway
CD200Fc reduces LPS-induced IL-1β activation in human cervical cancer cells by modulating TLR4-NF-κB and NLRP3 inflammasome pathway. Aiqin He, et al. Oncotarget. 2017 May 16;8(20):33214-33224. PMC5464862, F6

LPS-stimulated activation of TLR4-NF-κB and NLRP3 inflammasome pathways were inhibited by down-regulation of TLR4, p-P65, and p-I-κB, and NLRP3, cleaved caspase-1 after CD200Fc treatment, and subsequent inhibited production and activation of IL-1β.

Candidate Homo sapiens genes, from OCR of the figure and alias matching: NLRP3, TLR4, PYCARD, STS, IL18
